Pold4 (MGI:MGI:1916995)
GO-CAM causal activity model. Organism: Mus musculus.

Annotated activities:
- Pold4 acts causally upstream of or within positive regulation of endothelial cell proliferation [PMID 15608665]
Other statements:
- Pold4 (located in nucleus) [PMID 15608665]